Pathway figure: Effect of increased HER2 expression on phosphorylation sites within the EGFR signaling network
Paper: Effects of HER2 overexpression on cell signaling networks governing proliferation and migration. Alejandro Wolf-Yadlin, et al. Mol Syst Biol. 2006;2:54-54. PMC1682017, F4
Text mining of the figure suggests these Homo sapiens genes: EGF, HRG, EPS15, CAT, PXN, GER
Text mining of the figure suggests these Mus musculus genes: Egf, Hrg, Eps15, Cat, ras, Pxn

Caption: Effect of increased HER2 expression on phosphorylation sites within the EGFR signaling network. Visualization of the fold change in phosphorylation level between 24H and parental cells stimulated with EGF provides a network view of the mechanistic effects of HER2 overexpression on (A) the canonical EGFR signaling cascades and (B) the cell migration-associated signaling pathway.
